Apoptotic signaling through tumor necrosis factor superfamily receptor 6 (Fas) and tumor necrosis factor receptor (TNFR)
Protein-Thiol Oxidation and Cell Death: Regulatory Role of Glutaredoxins. Erin M.G. Allen, et al. Antioxid Redox Signal. 2012 Dec 15;17(12):1748-1763. PMC3474186, F3

Overview of apoptotic signaling through tumor necrosis factor superfamily receptor 6 (Fas) and tumor necrosis factor receptor (TNFR). When Fas ligand (FasL) (CD95L) binds to Fas it initiates the formation of the death-inducing signaling complex (DISC) involving the association of Fas-associated death domain (FADD) and pro-caspase-8 (pro-casp-8). In the absence of caspase-8-FADD-like interleukin-1β-converting enzyme inhibitory protein (c-FLIP), pro-caspase-8 is activated and initiates the caspase proteolytic cascade, leading to apoptosis. DISC formation can also lead to the activation of the MKK7 pathway and jun N-terminal kinase (JNK) phosphorylation, resulting in apoptosis. There are other cell-type-specific pathways that are affected by FasL. One of these pathways involves Bid, which can become truncated Bid (tBID) leading to the release of cytochrome C, and subsequently caspase activation. FasL can also stimulate the IκB kinase (IKK)/NFκB pathway resulting in the phosphorylation of IκB, leading to proteasome degradation and the translocation of NFκB to the nucleus. NFκB is responsible for initiating transcription of proteins, such as Grx, iNOS, and TNFα. The NFκB pathway can also be activated through the binding of TNFα to the TNFR, acting through NIK or TAK1. Proteins in these pathways for which there is experimental evidence implicating that they are regulated by Grx and protein glutathionylation are indicated by an asterisk (*).

Candidate Homo sapiens genes, from OCR of the figure and alias matching: TRAF2, TRADD, FAS, FADD, BID, CASP3, CASP9, APAF1, IL1B
